unc119.1 (ZFIN:ZDB-GENE-030219-130)
Organism: Danio rerio
Type: Gene Ontology causal activity model

Annotated activities:
- unc119b acts causally upstream of or within Kupffer's vesicle development [PMID 22085962]
- unc119b acts causally upstream of or within nervous system development [PMID 15593328]